MNXR136465: rbs_207

Reaction: citrate [side 1] + Mg(2+) [side 1] = citrate [side 2] + Mg(2+) [side 2]
Mass and charge balanced. Transport between compartments.
Compounds:
- citrate (MNXM1107752; chebi:16947), C6H5O7, charge -3, SMILES O=C([O-])CC(O)(CC(=O)[O-])C(=O)[O-]
- Mg(2+) (MNXM653; chebi:18420), Mg, charge 2, SMILES [Mg+2]

The same reaction in each source database:
- ModelSEED rxn11078 (rbs_207): Citrate [outside] + Mg [outside] = Citrate [inside] + Mg [inside]
